References for The Membrane Attack Complex/Perforin (MACPF) Family (TC 1.C.39)

Aleshin, A.E., R.G. DiScipio, B. Stec, and R.C. Liddington. (2012). Crystal structure of C5b-6 suggests structural basis for priming assembly of the membrane attack complex. J. Biol. Chem. 287: 19642-19652.
Anderluh, G. and J.H. Lakey. (2008). Disparate proteins use similar architectures to damage membranes. Trends. Biochem. Sci. 33: 482-490.
Bayly-Jones, C., S.S. Pang, B.A. Spicer, J.C. Whisstock, and M.A. Dunstone. (2020). Ancient but Not Forgotten: New Insights Into MPEG1, a Macrophage Perforin-Like Immune Effector. Front Immunol 11: 581906.
Benard EL., Racz PI., Rougeot J., Nezhinsky AE., Verbeek FJ., Spaink HP. and Meijer AH. (201). Macrophage-expressed perforins mpeg1 and mpeg1.2 have an anti-bacterial function in zebrafish. J Innate Immun. 7(2):136-52.
Cajnko, M.M., M. Mikelj, T. Turk, M. Podobnik, and G. Anderluh. (2014). Membrane interactions and cellular effects of MACPF/CDC proteins. Subcell Biochem 80: 119-144.
Chatzidaki-Livanis, M., M.J. Coyne, and L.E. Comstock. (2014). An antimicrobial protein of the gut symbiont Bacteroides fragilis with a MACPF domain of host immune proteins. Mol. Microbiol. 94: 1361-1374.
Chaudhry, M.S., K.C. Gilmour, I.G. House, M. Layton, N. Panoskaltsis, M. Sohal, J.A. Trapani, and I. Voskoboinik. (2016). Missense mutations in the perforin (PRF1) gene as a cause of hereditary cancer predisposition. Oncoimmunology 5: e1179415.
D'Angelo, M.E., M.A. Dunstone, J.C. Whisstock, J.A. Trapani, and P.I. Bird. (2012). Perforin evolved from a gene duplication of MPEG1, followed by a complex pattern of gene gain and loss within Euteleostomi. BMC Evol Biol 12: 59.
Das Gupta, A., N. Krawczynska, and E.R. Nelson. (2021). Extracellular Vesicles-The Next Frontier in Endocrinology. Endocrinology 162:.
Doorduijn, D.J., B.W. Bardoel, D.A.C. Heesterbeek, M. Ruyken, G. Benn, E.S. Parsons, B.W. Hoogenboom, and S.H.M. Rooijakkers. (2020). Bacterial killing by complement requires direct anchoring of membrane attack complex precursor C5b-7. PLoS Pathog 16: e1008606. [Epub: Ahead of Print]
Dreon, M.S., M.V. Frassa, M. Ceolín, S. Ituarte, J.W. Qiu, J. Sun, P.E. Fernández, and H. Heras. (2013). Novel animal defenses against predation: a snail egg neurotoxin combining lectin and pore-forming chains that resembles plant defense and bacteria attack toxins. PLoS One 8: e63782.
Frazão, B., V. Vasconcelos, and A. Antunes. (2012). Sea anemone (Cnidaria, Anthozoa, Actiniaria) toxins: an overview. Mar Drugs 10: 1812-1851.
Hadders, M.A., D.X. Beringer, and P. Gros. (2007). Structure of C8α-MACPF Reveals Mechanism of Membrane Attack in Complement Immune Defense. Science. 317(5844):1552-1554.
He, X., Y. Zhang, and Z. Yu. (2011). An Mpeg (macrophage expressed gene) from the Pacific oyster Crassostrea gigas: molecular characterization and gene expression. Fish Shellfish Immunol 30: 870-876.
Heras, H., M.V. Frassa, P.E. Fernández, C.M. Galosi, E.J. Gimeno, and M.S. Dreon. (2008). First egg protein with a neurotoxic effect on mice. Toxicon 52: 481-488.
Jiao, F., Y. Ruan, and S. Scheuring. (2021). High-speed atomic force microscopy to study pore-forming proteins. Methods Enzymol 649: 189-217.
Johnson, T.K., T. Crossman, K.A. Foote, M.A. Henstridge, M.J. Saligari, L. Forbes Beadle, A. Herr, J.C. Whisstock, and C.G. Warr. (2013). Torso-like functions independently of Torso to regulate Drosophila growth and developmental timing. Proc. Natl. Acad. Sci. USA 110: 14688-14692.
Kemp, I.K. and V.E. Coyne. (2011). Identification and characterisation of the Mpeg1 homologue in the South African abalone, Haliotis midae. Fish Shellfish Immunol 31: 754-764.
Kurschus, F.C., E. Fellows, E. Stegmann, and D.E. Jenne. (2008). Granzyme B delivery via perforin is restricted by size, but not by heparan sulfate-dependent endocytosis. Proc. Natl. Acad. Sci. USA 105: 13799-13804.
Law, R.H., N. Lukoyanova, I. Voskoboinik, T.T. Caradoc-Davies, K. Baran, M.A. Dunstone, M.E. D'Angelo, E.V. Orlova, F. Coulibaly, S. Verschoor, K.A. Browne, A. Ciccone, M.J. Kuiper, P.I. Bird, J.A. Trapani, H.R. Saibil, and J.C. Whisstock. (2010). The structural basis for membrane binding and pore formation by lymphocyte perforin. Nature 468: 447-451.
Liu, W., B. Liu, G. Zhang, G. Yao, Y. Zhang, X. Cen, and M. He. (2022). Giant Triton Snail Macrophage-Expressed Gene 1 Protein Ct-Mpeg1: Molecular Identification, Expression Analysis, and Antimicrobial Activity. Int J Mol Sci 23:.
Lopez JA., Brennan AJ., Whisstock JC., Voskoboinik I. and Trapani JA. (2012). Protecting a serial killer: pathways for perforin trafficking and self-defence ensure sequential target cell death. Trends Immunol. 33(8):406-12.
Louhelainen, J.P., C.D. Hurst, E. Pitt, H. Nishiyama, H.A. Pickett, and M.A. Knowles. (2006). DBC1 re-expression alters the expression of multiple components of the plasminogen pathway. Oncogene 25: 2409-2419.
Lovelace, L.L., C.L. Cooper, J.M. Sodetz, and L. Lebioda. (2011). Structure of human C8 protein provides mechanistic insight into membrane pore formation by complement. J. Biol. Chem. 286: 17585-17592.
Lukoyanova, N. and H.R. Saibil. (2008). Friend or foe: the same fold for attack and defense. Trends Immunol 29: 51-53.
Lukoyanova, N., B.W. Hoogenboom, and H.R. Saibil. (2016). The membrane attack complex, perforin and cholesterol-dependent cytolysin superfamily of pore-forming proteins. J Cell Sci 129: 2125-2133.
Martin, J.R., A. Raibaud, and R. Ollo. (1994). Terminal pattern elements in Drosophila embryo induced by the torso-like protein. Nature 367: 741-745.
McCormack RM., de Armas LR., Shiratsuchi M., Fiorentino DG., Olsson ML., Lichtenheld MG., Morales A., Lyapichev K., Gonzalez LE., Strbo N., Sukumar N., Stojadinovic O., Plano GV., Munson GP., Tomic-Canic M., Kirsner RS., Russell DG. and Podack ER. (2015). Perforin-2 is essential for intracellular defense of parenchymal cells and phagocytes against pathogenic bacteria. Elife. 4.
McCormack, R., L. de Armas, M. Shiratsuchi, and E.R. Podack. (2013). Killing machines: three pore-forming proteins of the immune system. Immunol Res 57: 268-278.
McCormack, R., L.R. de Armas, M. Shiratsuchi, J.E. Ramos, and E.R. Podack. (2013). Inhibition of intracellular bacterial replication in fibroblasts is dependent on the perforin-like protein (perforin-2) encoded by macrophage-expressed gene 1. J Innate Immun 5: 185-194.
McEneany, V.L., M.J. Coyne, M. Chatzidaki-Livanis, and L.E. Comstock. (2018). Acquisition of MACPF domain-encoding genes is the main contributor to LPS glycan diversity in gut Bacteroides species. ISME J 12: 2919-2928.
Mehta, N.U. and S.T. Reddy. (2015). Role of hemoglobin/heme scavenger protein hemopexin in atherosclerosis and inflammatory diseases. Curr Opin Lipidol 26: 384-387.
Menny, A., M.V. Lukassen, E.C. Couves, V. Franc, A.J.R. Heck, and D. Bubeck. (2021). Structural basis of soluble membrane attack complex packaging for clearance. Nat Commun 12: 6086.
Mineo, A., M. Furriols, and J. Casanova. (2015). Accumulation of the Drosophila Torso-like protein at the blastoderm plasma membrane suggests that it translocates from the eggshell. Development 142: 1299-1304.
Morita-Yamamuro, C., T. Tsutsui, M. Sato, H. Yoshioka, M. Tamaoki, D. Ogawa, H. Matsuura, T. Yoshihara, A. Ikeda, I. Uyeda, and J. Yamaguchi. (2005). The Arabidopsis gene CAD1 controls programmed cell death in the plant immune system and encodes a protein containing a MACPF domain. Plant Cell Physiol. 46: 902-912.
Naneh O., Zavec AB., Pahovnik D., Zagar E., Gilbert RJ., Krizaj I. and Anderluh G. (2015). An optimized protocol for expression and purification of murine perforin in insect cells. J Immunol Methods. 426:19-28.
Neely, A.E., K.A. Mandigo, R.L. Robinson, T.L. Ness, and M.H. Weiland. (2016). Chimeric approach for narrowing a membrane-inserting region within human perforin. Protein Eng Des Sel. [Epub: Ahead of Print]
Nishiyama, H., J.H. Gill, E. Pitt, W. Kennedy, and M.A. Knowles. (2001). Negative regulation of G(1)/S transition by the candidate bladder tumour suppressor gene DBCCR1. Oncogene 20: 2956-2964.
Noutoshi, Y., T. Kuromori, T. Wada, T. Hirayama, A. Kamiya, Y. Imura, M. Yasuda, H. Nakashita, K. Shirasu, and K. Shinozaki. (2006). Loss of Necrotic Spotted Lesions 1 associates with cell death and defense responses in Arabidopsis thaliana. Plant Mol. Biol. 62: 29-42.
Oshiro, N., C. Kobayashi, S. Iwanaga, M. Nozaki, M. Namikoshi, J. Spring, and H. Nagai. (2004). A new membrane-attack complex/perforin (MACPF) domain lethal toxin from the nematocyst venom of the Okinawan sea anemone Actineria villosa. Toxicon 43: 225-228.
Ota, K., M. Butala, G. Viero, M. Dalla Serra, K. Sepčić, and P. Maček. (2014). Fungal MACPF-Like Proteins and Aegerolysins: Bi-component Pore-Forming Proteins? Subcell Biochem 80: 271-291.
Praper, T., A. Sonnen, G. Viero, A. Kladnik, C.J. Froelich, G. Anderluh, M. Dalla Serra, and R.J. Gilbert. (2011). Human perforin employs different avenues to damage membranes. J. Biol. Chem. 286: 2946-2955.
Praper, T., M.P. Besenicar, H. Istinic, Z. Podlesek, S.S. Metkar, C.J. Froelich, and G. Anderluh. (2010). Human perforin permeabilizing activity, but not binding to lipid membranes, is affected by pH. Mol Immunol 47: 2492-2504.
Rawat, K. and C.V. Jakubzick. (2023). Channeling antigens to CD8 T cells. Science 380: 1218-1219.
Ritter, A.T., G. Shtengel, C.S. Xu, A. Weigel, D.P. Hoffman, M. Freeman, N. Iyer, N. Alivodej, D. Ackerman, I. Voskoboinik, J. Trapani, H.F. Hess, and I. Mellman. (2022). ESCRT-mediated membrane repair protects tumor-derived cells against T cell attack. Science 376: 377-382.
Roelofs, K.G., M.J. Coyne, R.R. Gentyala, M. Chatzidaki-Livanis, and L.E. Comstock. (2016). Bacteroidales Secreted Antimicrobial Proteins Target Surface Molecules Necessary for Gut Colonization and Mediate Competition In Vivo. mBio 7:.
Rosado, C.J., A.M. Buckle, R.H.P. Law, R.E. Butcher, W.T. Kan, C.H. Bird, K. Ung, K.A. Browne, K. Baran, T.A. Bashtannyk-Puhalovich, N.G. Faux, W. Wong, C.J. Porter, R.N. Pike, A.M. Ellisdon, M.C. Pearce, S.P. Bottomley, J. Emsley, A.I. Smith, J. Rossjohn, E.L. Hartland, I. Voskoboinik, J.A. Trapani, P.I. Bird, M.A. Dunstone, and J.C. Whisstock. (2007). A Common Fold Mediates Vertebrate Defense and Bacterial Attack. Science. 317(5844):1548-1551.
Rosado, C.J., S. Kondos, T.E. Bull, M.J. Kuiper, R.H. Law, A.M. Buckle, I. Voskoboinik, P.I. Bird, J.A. Trapani, J.C. Whisstock, and M.A. Dunstone. (2008). The MACPF/CDC family of pore-forming toxins. Cell Microbiol 10: 1765-1774.
Sankar, J., S. Arora, G. Joshi, and R. Kumar. (2022). Pore-forming proteins and their role in cancer and inflammation: Mechanistic insights and plausible druggable targets. Chem Biol Interact 366: 110127.
Savant-Bhonsale, S. and D.J. Montell. (1993). torso-like encodes the localized determinant of Drosophila terminal pattern formation. Genes Dev. 7: 2548-2555.
Spicer, B.A., R.H.P. Law, T.T. Caradoc-Davies, S.M. Ekkel, C. Bayly-Jones, S.S. Pang, P.J. Conroy, G. Ramm, M. Radjainia, H. Venugopal, J.C. Whisstock, and M.A. Dunstone. (2018). The first transmembrane region of complement component-9 acts as a brake on its self-assembly. Nat Commun 9: 3266.
Tadokoro, H., A. Hirayama, R. Kudo, M. Hasebe, Y. Yoshioka, J. Matsuzaki, Y. Yamamoto, M. Sugimoto, T. Soga, and T. Ochiya. (2020). Adenosine leakage from perforin-burst extracellular vesicles inhibits perforin secretion by cytotoxic T-lymphocytes. PLoS One 15: e0231430.
Tavares, J., R. Amino, and R. Ménard. (2014). The role of MACPF proteins in the biology of malaria and other apicomplexan parasites. Subcell Biochem 80: 241-253.
Taylor, L.D. and D.E. Nelson. (2014). Chlamydial MACPF protein CT153. Subcell Biochem 80: 255-269.
Triantafilou, K., T.R. Hughes, M. Triantafilou, and B.P. Morgan. (2013). The complement membrane attack complex triggers intracellular Ca2+ fluxes leading to NLRP3 inflammasome activation. J Cell Sci 126: 2903-2913.
Tsutsui, T., C. Morita-Yamamuro, Y. Asada, E. Minami, N. Shibuya, A. Ikeda, and J. Yamaguchi. (2006). Salicylic acid and a chitin elicitor both control expression of the CAD1 gene involved in the plant immunity of Arabidopsis. Biosci. Biotechnol. Biochem. 70: 2042-2048.
Vázquez, R.F., M.A. Daza Millone, M.L. Giglio, T.R. Brola, S.M. Maté, and H. Heras. (2025). Insights into the Protein-Lipid Interaction of Perivitellin-2, an Unusual Snail Pore-Forming Toxin. Toxins (Basel) 17:.
Voskoboinik, I., M.A. Dunstone, K. Baran, J.C. Whisstock, and J.A. Trapani. (2010). Perforin: structure, function, and role in human immunopathology. Immunol Rev 235: 35-54.
Wade KR. and Tweten RK. (2015). The Apicomplexan CDC/MACPF-like pore-forming proteins. Curr Opin Microbiol. 26:48-52.
Wang, Y., E.S. Bjes, and A.F. Esser. (2000). Molecular aspects of complement-mediated bacterial killing. Periplasmic conversion of C9 from a protoxin to a toxin. J. Biol. Chem. 275: 4687-4692.
Weiland, M.H., Y. Qian, and J.M. Sodetz. (2014). Membrane pore formation by human complement: Functional importance of the transmembrane β-hairpin (TMH) segments of C8α and C9. Mol Immunol 57: 310-316.
Wright, K.O., E.M. Messing, and J.E. Reeder. (2004). DBCCR1 mediates death in cultured bladder tumor cells. Oncogene 23: 82-90.
Xiong, P., M. Shiratsuchi, T. Matsushima, J. Liao, E. Tanaka, Y. Nakashima, R. Takayanagi, and Y. Ogawa. (2017). Regulation of expression and trafficking of perforin-2 by LPS and TNF-α. Cell Immunol 320: 1-10.
Xu, Q., P. Abdubek, T. Astakhova, H.L. Axelrod, C. Bakolitsa, X. Cai, D. Carlton, C. Chen, H.J. Chiu, T. Clayton, D. Das, M.C. Deller, L. Duan, K. Ellrott, C.L. Farr, J. Feuerhelm, J.C. Grant, A. Grzechnik, G.W. Han, L. Jaroszewski, K.K. Jin, H.E. Klock, M.W. Knuth, P. Kozbial, S.S. Krishna, A. Kumar, W.W. Lam, D. Marciano, M.D. Miller, A.T. Morse, E. Nigoghossian, A. Nopakun, L. Okach, C. Puckett, R. Reyes, H.J. Tien, C.B. Trame, H. van den Bedem, D. Weekes, T. Wooten, A. Yeh, J. Zhou, K.O. Hodgson, J. Wooley, M.A. Elsliger, A.M. Deacon, A. Godzik, S.A. Lesley, and I.A. Wilson. (2010). Structure of a membrane-attack complex/perforin (MACPF) family protein from the human gut symbiont Bacteroides thetaiotaomicron. Acta Crystallogr Sect F Struct Biol Cryst Commun 66: 1297-1305.
Zaitseva, J., D. Vaknin, C. Krebs, J. Doroghazi, S.L. Milam, D. Balasubramanian, N.B. Duck, and J. Freigang. (2019). Structure-function characterization of an insecticidal protein GNIP1Aa, a member of an MACPF and β-tripod families. Proc. Natl. Acad. Sci. USA 116: 2897-2906.